Eps8l2: innate immunity interactions
Curated in InnateDB. Organism: Mus musculus.

Eed interacts with Eps8l2 (physical association). coimmunoprecipitation, stem cell, embryo, PMID 24457600; affinity chromatography technology, PMID 24457600